dyrk1b (ZFIN:ZDB-GENE-060503-499)
GO-CAM causal activity model. Organism: Danio rerio.

Annotated activities:
- dyrk1b acts causally upstream of or within endoderm formation [mutant phenotype: PMID 20014342]